6-formylindolo(3,2-b)carbazole
Phasianus colchicus, Comparative Toxicogenomics Database, MeSH C111855

6-formylindolo(3,2-b)carbazole results in increased expression of mRNA:
- AHR (PMID 25093689)
